2-[(15S)-hydroxy-(5Z,8Z,11Z,13E)-eicosatetraenoyl]-sn-glycero-3-phosphocholine (cpd37737) in ModelSEED biochemistry

formula C28H50NO8P, charge 0; SMILES CCCCC[C@H](O)/C=C/C=C\C/C=C\C/C=C\CCCC(=O)O[C@H](CO)COP(=O)([O-])OCC[N+](C)(C)C; InChIKey UGWAFZVUHJCWOQ-SUJBQGSKSA-N

Synonyms: (2R)-3-hydroxy-2-{[(5Z,8Z,11Z,13E,15S)-15-hydroxyicosa-5,8,11,13-tetraenoyl]oxy}propyl 2-(trimethylazaniumyl)ethyl phosphate; 2-(15S)-HETE-LPC

ChEBI 137584

Formed in:
- O2 + 2 H+ + Donor-H2 + 2-(5Z,8Z,11Z,14Z)-eicosatetraenoyl-sn-glycero-3-phosphocholine <=> H2O + Sulfur-Acceptors + 2-[(15S)-hydroxy-(5Z,8Z,11Z,13E)-eicosatetraenoyl]-sn-glycero-3-phosphocholine (rxn53547)
Consumed in:
- H2O + 2-[(15S)-hydroxy-(5Z,8Z,11Z,13E)-eicosatetraenoyl]-sn-glycero-3-phosphocholine => H+ + Glycerophosphocholine + 15(S)-HETE (rxn53551)